# Fur regulon

Organism: Shewanella baltica OS155
Source: RegPrecise 3
Regulator type: Transcription factor
Regulation mode: repressor (activator)
Size: 60 genes in 36 operons
Method: comparative genomics reconstruction; positions are relative to the first gene's start codon

Regulated operons:
- Sbal_1657. Site: GACTGATAATAGTTTTCATTT at -63 (score 5.4). Genes: Sbal_1657: Hypothetical protein.
- Sbal_2050. Site: AAATGATATAGATTCTCGTTT at -32 (score 5.1). Genes: Sbal_2050: Two component transcriptional regulator, Winged helix family.
- COG3182-Sfri_2547. Site: TATTGATAACAATTTGCATTA at -64 (score 5.4). Genes: COG3182 (Sbal_2134): PepSY-associated TM helix domain-containing protein; Sfri_2547 (Sbal_2135): Conserved hypothetical protein.
- Sfri_4035-Sbal_2015-COG3182. Site: AAATGCGAATTGTTTGCATTA at -93 (score 5.4). Genes: Sfri_4035 (Sbal_2014): Conserved hypothetical signal peptide protein, possibly porin; Sbal_2015: FMN-binding domain-containing protein; COG3182 (Sbal_2016): PepSY-associated TM helix domain-containing protein.
- pubA-pubB-pubC-putA-putB. Site: AAATGAGAATGATTTGCATTT at -232 (score 6.1). Genes: pubA (Sbal_2708): Putrescine monooxygenase, PubA; pubB (Sbal_2709): N-hydroxyputrescine-succinyl CoA transferase, PubB; pubC (Sbal_2710): NTP-dependent putrebactin synthetase, PubC; putA (Sbal_2711): TonB-dependent ferric putrebactin siderophore receptor, PutA; putB (Sbal_2712): Ferric putrebactin reductase, PutB.
- Sbal_4363. Site: AAATAAAAACACTTCTCATTT at -68 (score 5.6). Genes: Sbal_4363: TonB-dependent siderophore receptor.
- feoA-feoB. Site: AATTGAAAACTATTATCGTTA at -121 (score 5.4). Genes: feoA (Sbal_1594): Ferrous iron transport protein A; feoB (Sbal_1595): Ferrous iron transport protein B.
- bfd. Site: ATTTGATAAGCGTTTTCATTT at -53 (score 5.3). Genes: bfd (Sbal_0542): Bacterioferritin-associated ferredoxin.
- Sbal_3635-piuC. Site: AAATGATAATAGTTATTGATC at -108 (score 4.9). Genes: Sbal_3635: TonB-dependent siderophore receptor; piuC (Sbal_3634): Iron-uptake factor PiuC.
- Sbal_3017. Site: AGATGATAATGATTATCAATT at -41 (score 6). Genes: Sbal_3017: Hypothetical inner membrane protein.
- Sbal_1561. Site: GATTGCAAATGATTTTCAATG at -30 (score 4.8). Genes: Sbal_1561: Phosphomannomutase (EC 5.4.2.8) clustering with Aga operon.
- Sbal_2737. Site: AATTGCGAATAGTTCTCAACA at -50 (score 5.2). Genes: Sbal_2737: Hypothetical inner membrane protein.
- Sbal_4341. Site: TAATGAGAATTGTTATCATCT at -59 (score 6). Genes: Sbal_4341: Conserved hypothetical inner membrane protein.
- Sbal_1397. Site: AAGTGAGAACTATTCTTATCT at -84 (score 5.4). Genes: Sbal_1397: TonB-dependent heme receptor.
- tonB-exbB-exbD. Site: AAATGCAAATCATTATCATTT at -63 (score 6.1). Genes: tonB (Sbal_0951): TonB mediated energy transduction system, energy transducer component, TonB; exbB (Sbal_0950): TonB mediated energy transduction system, inner membrane component, ExbB; exbD (Sbal_0949): TonB mediated energy transduction system, inner membrane component, ExbD.
- SO4423.1. Site: GAATAAAAATCGTTATCATTT at -100 (score 5.6). Genes: SO4423.1 (Sbal_0298): TonB-dependent ferric achromobactin receptor.
- Sfri_2008. Sites: AAATAAAAATAATGATCACAT at -165 (score 4.7); TGTTGATAACAGTTATCATTT at -63 (score 5.6). Genes: Sfri_2008 (Sbal_4484): Hypothetical protein.
- Sfri_2008. Sites: AAATAAAAATAATGATCACAT at -165 (score 4.7); TGTTGATAACAGTTATCATTT at -63 (score 5.6). Genes: Sfri_2008 (Sbal_2198): Hypothetical protein.
- Sbal_0657. Site: TAACGATAATTATTATCATTT at -101 (score 5.8). Genes: Sbal_0657: Hypothetical protein.
- ftn. Site: AAATGAAAATCATTTTTATCA at -131 (score 5.7). Genes: ftn (Sbal_4222): Ferritin, Ftn.
- Sbal_2136. Site: AAATAAAAGTGATTCGCAATA at -63 (score 4.8). Genes: Sbal_2136: TonB-dependent siderophore receptor.
- Sbal_3042-yceI. Site: TTATGATAATGAATATTATTT at -61 (score 5.3). Genes: Sbal_3042: Cytochrome B561; yceI (Sbal_3041): Protein yceI precursor.
- omcA. Site: TAATGAGATTTATTCTTATCT at -64 (score 5.5). Genes: omcA (Sbal_1590): Surface localized decaheme cytochrome c lipoprotein, OmcA.
- mtrD-mtrE-mtrF. Site: TAACGATAATAGTTTTCAATT at -335 (score 5.4). Genes: mtrD (Sbal_1593): Periplasmic decaheme cytochrome c, MtrD; mtrE (Sbal_1592): Outer membrane protein, MtrE; mtrF (Sbal_1591): Surface localized decaheme cytochrome c lipoprotein, MtrF.
- hmuA-huvX-Sbal_0954. Site: AAATGATAATGATTTGCATTT at -284 (score 6.1). Genes: hmuA (Sbal_0952): TonB-dependent haem/haemoglobin receptor, HmuA; huvX (Sbal_0953): Putative heme iron utilization protein; Sbal_0954: Pyridoxamine 5'-phosphate oxidase-related putative heme iron utilization protein.
- Sbal_3255-Sbal_3254-Sbal_3253. Site: ATTTGATAATCGATCTCATTT at -45 (score 5.4). Genes: Sbal_3255: Inner membrane protein with PepSY TM helix; Sbal_3254: Putative exported protein; Sbal_3253: putative exported protein.
- Sbal_2423. Site: ATTTAAGAATAATTATCATTC at -47 (score 5.2). Genes: Sbal_2423: TonB-dependent receptor.
- fbpA. Site: AACTGATAAGCATTATCATTA at -76 (score 5.4). Genes: fbpA (Sbal_0812): ABC iron(III) transporter, periplasmic ligand-binding subunit, FbpA.
- Sbal_0217. Site: TATTGAAAATTGTTCTCATTT at -52 (score 5.9). Genes: Sbal_0217: TonB-dependent receptor.
- Sbal_1237-Sbal_1236-Sbal_1235. Site: AAATGATATCGTTTATCATTT at -195 (score 5.5). Genes: Sbal_1237: Conserved hypothetical protein; Sbal_1236: Iron-regulated membrane protein; Sbal_1235: Conserved hypothetical inner membrane protein.
- bfr2-bfr1. Site: AAATGAGAATGGTTGTTATCA at -126 (score 5.3). Genes: bfr2 (Sbal_0932): Bacterioferritin subunit 2; bfr1 (Sbal_0933): Bacterioferritin subunit 1.
- Sama_2655-Sama_2656-Sama_2657-Sama_2658. Site: TAATGATAACGATTTGCGTTG at -83 (score 4.8). Genes: Sama_2655 (Sbal_0904): Conserved hypothetical protein; Sama_2656 (Sbal_0905): FMN-binding domain protein; Sama_2657 (Sbal_0906): ApbE family protein, putative; Sama_2658 (Sbal_0907): Hypothetical protein.
- Sbal_1315. Site: AAATGCAAATCATTACTATTC at -49 (score 5). Genes: Sbal_1315: TonB-dependent receptor.
- Sbal_0123. Site: AAATCGAATCAATTCGCATTA at -86 (score 4.5). Genes: Sbal_0123: Hypothetical outer membrane protein.
- Sbal_2274. Site: AAATGCGAATAATTAGTATTA at -46 (score 5.3). Genes: Sbal_2274: Signalling protein with EAL domain.
- Sbal_4560. Site: AAATGCGAATAATTAGTATTA at -46 (score 5.3). Genes: Sbal_4560: Signalling protein with EAL domain.

Biological process: Iron homeostasis
Effector: Iron ion, (Fe2+)
Regulator family: FUR
Regulator locus tag: Sbal_2509
Regulog: Fur - Shewanellaceae
